(2Z,4Z)-2-amino-5-chloro-6-oxohexa-2,4-dienoate (cpd32756) in ModelSEED biochemistry

formula C6H6ClNO3, charge 0, mass 174.563; SMILES [NH3+]/C(=C\C=C(/Cl)C=O)C(=O)[O-]; InChIKey YEIFVAPTZWXPNE-LOQMQEDUSA-N

MetaCyc CPD-19778

Formed in:
- O2 + 2-amino-5-chlorophenol => (2Z,4Z)-2-amino-5-chloro-6-oxohexa-2,4-dienoate (rxn40552, EC 1.13.11.76)
Consumed in:
- H2O + NAD + (2Z,4Z)-2-amino-5-chloro-6-oxohexa-2,4-dienoate => NADH + 2 H+ + (2Z,4Z)-2-amino-5-chlorohexa-2,4-dienedioate (rxn42792, EC 1.2.1.32)